cGAS-STING signaling pathway in intestinal homeostasis and diseases
cGAS-STING signaling pathway in intestinal homeostasis and diseases. Yuchen Yang, et al. Front Immunol. 2023;14:1239142. PMC10538549, F3

Role of cGAS-STING signaling activation in health and intestinal diseases. In the context of health (A), the intricate symbiotic interplay between the intestinal microbiota and the colonic mucosa relies on the intrinsic STING pathway present in both epithelial and immune cells. This dynamic interaction facilitates the defense against pathogenic infections by stimulating the secretion of type I interferons (IFN-I) and Interferon-stimulated gene (ISGs), reinforcing the integrity and regeneration of the epithelial barrier, promoting the production of antimicrobial peptides by Paneth cells, mucus synthesis by goblet cells, secretory IgA (SIgA) expression by plasma cells. This mutually beneficial relationship is crucial for maintaining immune cell homeostasis and establishing a harmonious and balanced gut environment. Colorectal cancer (B) is marked by an imbalanced state of the microbiota. Within this context, the release of DNA from dead tumor cells triggers the activation of the STING pathway in tumor cells and immune cells. This dual activation cascade promotes a pro-inflammatory immune response within the tumor microenvironment, effectively impeding tumorigenesis. Notably, STING activation facilitates the infiltration, activation, proliferation, and cross-priming of dendritic cells, macrophages, CD8+ T cells, and NK cells. Inflammatory bowel disease (IBD) (C) also manifests dysbiosis and the translocation of pathogenic microorganisms into the lamina propria (LP) due to a compromised epithelial barrier. Bacterial DNA or cyclic dinucleotides (CDNs) and self-DNA derived from damaged cells, including double-stranded DNA (dsDNA) and mitochondrial DNA (mtDNA), induce the activation of STING in both epithelial and immune cells, thereby exacerbating intestinal mucosal inflammation. Furthermore, STING activation and its downstream effectors elicit endoplasmic reticulum (ER) stress, and apoptosis, contributing to epithelial barrier damage. Consequently, macrophage infiltration and activation, along with T cell accumulation in the LP, are promoted by STING activation, perpetuating the imbalance of pro-inflammatory cells and cytokines in IBD. Similar to IBD, intestinal injury (D) is characterized by dysbiosis, epithelial damage, and the translocation of bacteria. Bacterial DNA or CDNs and self-DNA from damaged or dead cells play a significant role in activating the STING pathway, leading to cellular death, inflammation, and intestinal barrier disruption. Furthermore, activation of the STING pathway in immune cells elevates reactive oxygen species (ROS) levels, subsequently causing lipid peroxidation and triggering the production of IFN-I and pro-inflammatory cytokines. This collective response perpetuates a state of sustained inflammation within the intestinal environment. The solid line represents effects, the dotted line represents translocation. Created with BioRender.com.

Automatic matches of the figure's words to Homo sapiens gene names (unchecked): CGAS, IFNR, IL1B
